Pathway: phosphatidylserine biosynthesis
Organism: Xenopus tropicalis (Western clawed frog) (Silurana tropicalis)

Class: Phospholipid metabolism

Member: Phosphatidylserine synthase 1, gene ptdss1, UniProt B1H3H9, EC 2.7.8.29
  a 1,2-diacyl-sn-glycero-3-phosphoethanolamine + L-serine => a 1,2-diacyl-sn-glycero-3-phospho-L-serine + ethanolamine [RHEA:27606]
  a 1,2-diacyl-sn-glycero-3-phosphocholine + L-serine => a 1,2-diacyl-sn-glycero-3-phospho-L-serine + choline [RHEA:45088]
  Location: Endoplasmic reticulum membrane; Multi-pass membrane protein
Member: Phosphatidylserine synthase 2, gene ptdss2, UniProt Q08D11, EC 2.7.8.29
  a 1,2-diacyl-sn-glycero-3-phosphoethanolamine + L-serine => a 1,2-diacyl-sn-glycero-3-phospho-L-serine + ethanolamine [RHEA:27606]
  1-hexadecanoyl-2-(9Z-octadecenoyl)-sn-glycero-3-phosphoethanolamine + L-serine => 1-hexadecanoyl-2-(9Z-octadecenoyl)-sn-glycero-3-phospho-L-serine + ethanolamine [RHEA:41484]
  1-hexadecanoyl-2-(4Z,7Z,10Z,13Z,16Z,19Z-docosahexaenoyl)-sn-glycero-3-phosphoethanolamine + L-serine => 1-hexadecanoyl-2-(4Z,7Z,10Z,13Z,16Z,19Z-docosahexaenoyl)-sn-glycero-3-phosphoserine + ethanolamine [RHEA:41488]
  1-octadecanoyl-2-(5Z,8Z,11Z,14Z)-eicosatetraenoyl-sn-glycero-3-phosphoethanolamine + L-serine => 1-octadecanoyl-2-(5Z,8Z,11Z,14Z)-eicosatetraenoyl-sn-glycero-3-phosphoserine + ethanolamine [RHEA:41500]
  1-octadecanoyl-2-(4Z,7Z,10Z,13Z,16Z,19Z-docosahexaenoyl)-sn-glycero-3-phosphoethanolamine + L-serine => 1-octadecanoyl-2-(4Z,7Z,10Z,13Z,16Z,19Z-docosahexaenoyl)-sn-glycero-3-phosphoserine + ethanolamine [RHEA:41492]
  1-(1Z-octadecenyl)-2-(4Z,7Z,10Z,13Z,16Z,19Z-docosahexaenoyl)-sn-glycero-3-phosphoethanolamine + L-serine => 1-(1Z-octadecenyl)-2-(4Z,7Z,10Z,13Z,16Z,19Z-docosahexaenoyl)-sn-glycero-3-phospho-L-serine + ethanolamine [RHEA:41496]
  1-octadecanoyl-2-(9Z-octadecenoyl)-sn-glycero-3-phosphoethanolamine + L-serine => 1-octadecanoyl-2-(9Z-octadecenoyl)-sn-glycero-3-phospho-L-serine + ethanolamine [RHEA:40795]
  1-(1Z-octadecenyl)-2-(9Z-octadecenoyl)-sn-glycero-3-phosphoethanolamine + L-serine => 1-(1Z-octadecenyl)-2-(9Z-octadecenoyl)-sn-glycero-3-phospho-L-serine + ethanolamine [RHEA:41600]
  1-(1Z-octadecenyl)-2-(5Z,8Z,11Z,14Z- eicosatetraenoyl)-sn-glycero-3-phosphoethanolamine + L-serine => 1-(1Z-octadecenyl)-2-(5Z,8Z,11Z,14Z-eicosatetraenoyl)-sn-glycero-3-phospho-L-serine + ethanolamine [RHEA:41604]
  a 1-O-(1Z-alkenyl)-2-acyl-sn-glycero-3-phosphoethanolamine + L-serine => 1-O-(1Z-alkenyl)-2-acyl-sn-glycero-3-phospho-L-serine + ethanolamine [RHEA:41632]
  Location: Endoplasmic reticulum membrane; Multi-pass membrane protein
